aspartyl-glutamyl-valyl-aspartyl-p-nitroanilide
Homo sapiens, Comparative Toxicogenomics Database, MeSH C475509

Interactions in context:
- BCL2 protein inhibits the reaction [Resveratrol promotes the reaction [[CASP3 protein results in increased cleavage of aspartyl-glutamyl-valyl-aspartyl-p-nitroanilide] which results in increased chemical synthesis of 4-nitroaniline]] (PMID 11577002)
- Resveratrol promotes the reaction [[CASP3 protein results in increased cleavage of aspartyl-glutamyl-valyl-aspartyl-p-nitroanilide] which results in increased chemical synthesis of 4-nitroaniline] (PMID 11577002)
